Pathway: fatty acid biosynthesis
Organism: Pseudomonas fluorescens (strain Pf0-1)

Class: Lipid metabolism

Member: Acyl carrier protein, gene acpP (Pfl01_4156), UniProt Q3K8L1
  Location: Cytoplasm
  Function: Carrier of the growing fatty acid chain in fatty acid biosynthesis.
  Evidence for the pathway: by sequence model
Member: 3-hydroxydecanoyl-[acyl-carrier-protein] dehydratase, gene fabA (Pfl01_4212), UniProt Q3K8F5, EC 4.2.1.59, 5.3.3.14
  a (3R)-hydroxyacyl-[ACP] = a (2E)-enoyl-[ACP] + H2O [RHEA:13097]
  (3R)-hydroxydecanoyl-[ACP] = (2E)-decenoyl-[ACP] + H2O [RHEA:41860]
  (2E)-decenoyl-[ACP] = (3Z)-decenoyl-[ACP] [RHEA:23568]
  Location: Cytoplasm
  Evidence for the pathway: by sequence model
